MNXR144740: glycerol teichoic acid synthesis (n=25, glucose sub)

Reaction: UDP-N-acetyl-alpha-D-mannosamine + N-acetyl-D-glucosamine + 25 UDP-alpha-D-glucose + 25 CDP-glycerol = 26 UDP + 25 CMP + Glycerol teichoic acid (n=25), unlinked, D-ala substituted
Not balanced or not checked.

The same reaction in each source database:
- ModelSEED rxn10890 (glycerol teichoic acid synthesis (n=25, glucose sub); TECA3S): 25 UDP-glucose + N-Acetyl-D-glucosamine + 25 CDPglycerol + UDP-N-acetyl-D-mannosamine = 26 UDP + 25 CMP + 51 H+ + glycerol teichoic acid (n=25), unlinked, D-ala substituted
